Curated chemical-gene interactions, Comparative Toxicogenomics Database
Organism: Danio rerio

Effects on cell and tissue processes:
- the compound inhibits the reaction [bisphenol A results in decreased otolith formation], in Embryo, Nonmammalian (PMID 37752410)

Compound: GSK-2816126 (MeSH C577920)
